SBML model, repository wikipathways/SARS-CoV-2-WikiPathways: WP5146
Converted automatically from a diagram. The converter did not recognize some arrows, so a reaction below may stand for an inhibition or another kind of link.

Publication: PMID 33132005

This pathway is based on figure 4 of Ref 1 Beginning of a pathway on the Lung Pathology of COVID-19 based on a figure in a paper (Reference 1)
[STIMULATION:id10842] Invalid interaction type. [STIMULATION:id10843] Invalid interaction type. [STIMULATION:id10844] Invalid interaction type. [STIMULATION:id10834] Invalid interaction type. [STIMULATION:id10840] Invalid interaction type. [STIMULATION:id10841] Invalid interaction type. [STIMULATION:id10835] Invalid interaction type. [STIMULATION:id10836] Invalid interaction type. [STIMULATION:id10837] Invalid interaction type. [STIMULATION:id10838] Invalid interaction type.

Compartments: comp_0 (size 1); default (size 1)

Species
- TLR3: symbol species_0; in default; initial 0; Ensembl ENSG00000164342
- Cell Death: symbol species_1; in default; initial 0
- IRF3 [default]: symbol species_2; initial 0; Ensembl ENSG00000126456
- IL-1beta: symbol species_3; in default; initial 0; Ensembl ENSG00000125538
- Interleukin-6: symbol species_4; in default; initial 0; UniProt B4DNV3
- interleukin 8: symbol species_5; in default; initial 0; CHEBI:138181
- CXCL11: symbol species_6; in default; initial 0; Ensembl ENSG00000169248
- CGAS: symbol species_7; in comp_0; initial 0; Ensembl ENSG00000164430
- CXCL9: symbol species_8; in default; initial 0; Ensembl ENSG00000138755
- CSF2: symbol species_9; in default; initial 0; Ensembl ENSG00000164400
- TLR7: symbol species_10; in default; initial 0; Ensembl ENSG00000196664
- Interferon 1: symbol species_11; in default; initial 0; pfam PF00143
- DDX58: symbol species_12; in comp_0; initial 0; Ensembl ENSG00000107201
- IL-18: symbol species_13; in default; initial 0; Ensembl ENSG00000150782
- bfcda: symbol species_14; in default; initial 0
- CCL2: symbol species_15; in default; initial 0; Ensembl ENSG00000108691
- Airway epithelial cell: symbol species_16; in comp_0; initial 0
- NFKB1 [default]: symbol species_17; initial 0; Ensembl ENSG00000109320
- NFKB1 [comp_0]: symbol species_18; initial 0; Ensembl ENSG00000109320
- IRF3 [comp_0]: symbol species_19; initial 0; Ensembl ENSG00000126456
- CXCL10: symbol species_20; in default; initial 0; Ensembl ENSG00000169245
- dee11: symbol species_21; in comp_0; initial 0
- TLR8: symbol species_22; in default; initial 0; Ensembl ENSG00000101916
- MAVS: symbol species_23; in comp_0; initial 0; Ensembl ENSG00000088888
- TNF: symbol species_24; in default; initial 0; Ensembl ENSG00000232810
- a8505: symbol species_25; in comp_0; initial 0
- TBK1: symbol species_26; in comp_0; initial 0; Ensembl ENSG00000183735
- Interferon 2: symbol species_27; in default; initial 0; pfam PF00714
- IFIH1: symbol species_28; in comp_0; initial 0; Ensembl ENSG00000115267
- TMEM173: symbol species_29; in comp_0; initial 0; Ensembl ENSG00000184584

Reactions
1. id10840: CGAS => TMEM173
   PMID 33132005
2. id10834: a8505 => TBK1
   PMID 33132005
3. id10844: bfcda => Cell Death
4. id10843: dee11 => bfcda
   PMID 33132005
5. id10841: TMEM173 => TBK1
   PMID 33132005
6. id10839 (catalysis): IRF3 [comp_0] => IRF3 [default]
7. id10836: MAVS => TBK1
   PMID 33132005
8. id10842: TBK1 => NFKB1 [comp_0]
   PMID 33132005
9. aa288 (catalysis): NFKB1 [comp_0] => NFKB1 [default]
10. id10835: TBK1 => IRF3 [comp_0]
   PMID 33132005
11. id10838: IFIH1 => MAVS
   PMID 33132005
12. id10837: DDX58 => MAVS
   PMID 33132005